PTPRK (protein tyrosine phosphatase, receptor type, K)
Signalling relations curated in SPIKE. Organism: Homo sapiens.

- Interacts with: GADD45G (IP) [PMID 15383276, 16713569]; ALK (Y2H) [PMID 17145710]; TK1 (IP) [PMID 16169070]; PSMD11 (IP) [PMID 16169070]; GRB2 [PMID 17474147]; GSTK1 (Y2H) [PMID 17145710]; PTPRK [PMID 15978577]; PTPRK [PMID 15978577]